PUS7 (pseudouridylate synthase 7 homolog (S. cerevisiae))
Signalling relations curated in SPIKE. Organism: Homo sapiens.

Upstream: MYC activates (+) PUS7 by transcription regulation. MYC putative target genes [Zeller 2006, PMID 17093053]
Interacts with: MCC (Y2H) [PMID 17145710]